MNXR177080: RXN-8116.c

Reaction: hexane-6-keto-1,3,4,6-tetracarboxylate (MNXM526252) = hexane-6-ol-1,3,4,6-tetracarboxylate (MNXM526253)
Not balanced or not checked.

The same reaction in each source database:
- ModelSEED rxn24625 (RXN-8116.c): 2 H+ + hexane-6-keto-1,3,4,6-tetracarboxylate = hexane-6-ol-1,3,4,6-tetracarboxylate
